Organism: Escherichia coli O6:H1 (strain CFT073 / ATCC 700928 / UPEC)

Sub-pathway: ppGpp from GTP
Step 1 of 2: GTP pyrophosphokinase, gene relA (c3347), UniProt P0AG21, EC 2.7.6.5
  GTP + ATP = guanosine 3'-diphosphate 5'-triphosphate + AMP [RHEA:22088]
  Function: In eubacteria ppGpp (guanosine 3'-diphosphate 5'-diphosphate) is a mediator of the stringent response that coordinates a variety of cellular activities in response to changes in nutritional abundance. This enzyme catalyzes the formation of pppGpp which is then hydrolyzed to form ppGpp (By similarity).
Step 2 of 2: Guanosine-5'-triphosphate,3'-diphosphate pyrophosphatase, gene gppA (c4699), UniProt Q8FBR0, EC 3.6.1.40
  guanosine 3'-diphosphate 5'-triphosphate + H2O = guanosine 3',5'-bis(diphosphate) + phosphate + H(+) [RHEA:13073]
  Function: Catalyzes the conversion of pppGpp to ppGpp. Guanosine pentaphosphate (pppGpp) is a cytoplasmic signaling molecule which together with ppGpp controls the 'stringent response', an adaptive process that allows bacteria to respond to amino acid starvation, resulting in the coordinated regulation of numerous cellular activities.
  Evidence for the pathway: by sequence model

Pathway: ppGpp biosynthesis (purine metabolism) in Escherichia coli O6:H1 (strain CFT073 / ATCC 700928 / UPEC).
